L-lysine degradation V

12 reactions in ModelSEED biochemistry, ordered through shared intermediates.

1. lysine racemase (rxn00320): L-Lysine <=> D-Lysine. EC 5.1.1.5, 5.1.1.9; dG'0 -0.0 +/- 0.0 kcal/mol (openTECR)
2. RXN-8163.c (rxn24658): D-Lysine => delta1-Piperideine-2-carboxylate
3. L-Pipecolate:NADP+ 2-oxidoreductase (rxn01579): NADP + L-Pipecolate <=> NADPH + 2 H+ + delta1-Piperideine-2-carboxylate. EC 1.5.1.1, 1.5.1.21; dG'0 2.8 +/- 0.3 kcal/mol (openTECR)
4. L-2-aminoadipate:2-oxoglutarate aminotransferase (rxn01423): 2-Oxoglutarate + L-2-Aminoadipate <=> L-Glutamate + 2-Oxoadipate. EC 2.6.1.39; dG'0 -0.2 +/- 0.0 kcal/mol (openTECR)
5. 2-oxoadipate decarboxylase (rxn46681): H2O + 2-Oxoadipate => CO2 + 2 H+ + Glutarate. dG'0 -28.6 +/- 1.1 kcal/mol (Group contribution)
6. RXN-8167.c (rxn24659): Glutarate => 2-Oxoadipate. dG'0 -25.9 +/- 1.1 kcal/mol (Group contribution)
7. L-Pipecolate:oxygen 1,6-oxidoreductase (rxn01580): O2 + L-Pipecolate => H2O2 + H+ + delta1-Piperideine-6-L-carboxylate. EC 1.5.3.7
8. RXN-8162.c (rxn21161): NADH + H+ + L-2-Aminoadipate => 2 H2O + NAD + delta1-Piperideine-6-L-carboxylate. EC 1.2.1.31
9. unnamed reaction (rxn44946): L-Pipecolate + NAD-P-OR-NOP <=> 2 H+ + delta1-Piperideine-2-carboxylate + NADH-P-OR-NOP
10. R04175 (rxn02916): 2-Oxo-6-aminocaproate => H2O + H+ + delta1-Piperideine-2-carboxylate
11. unnamed reaction (rxn42530): H2O + O2 + D-Lysine => NH3 + H2O2 + 2-Oxo-6-aminocaproate
12. unnamed reaction (rxn43527): Succinyl-CoA + Glutarate <=> Succinate + Glutaryl-CoA. dG'0 -0.2 +/- 0.4 kcal/mol (eQuilibrator)

Classes: L-lysine Degradation; Proteinogenic Amino Acid Degradation; Amino Acid Degradation; Degradation/Utilization/Assimilation

Contained in: superpathway of L-lysine degradation